Causal activity model. Organism: Danio rerio.

1. activity of ap2s1 [mutant phenotype: PMID 38550987]
   is causally upstream of or within psychomotor behavior [mutant phenotype: PMID 38550987]

Gene products: ap2s1

Model: Escape behavior enabled by ap2s1 Drer